Regulog: IscR - Vibrionales
Species: Vibrionales
Database: RegPrecise 3
Biological process: Iron-sulfur cluster biogenesis
Effector: Iron-sulfur cluster redox state
Regulator family: Rrf2
Regulator type: Transcription factor
Regulation mode: activator (repressor)
Genomes: Vibrio vulnificus CMCP6 (10 genes); Vibrio parahaemolyticus RIMD 2210633 (10 genes); Vibrio cholerae O1 biovar eltor str. N16961 (10 genes); Photobacterium profundum SS9 (10 genes); Vibrio fischeri ES114 (10 genes); Vibrio angustum S14 (10 genes); Vibrio salmonicida LFI1238 (10 genes); Vibrio shilonii AK1 (10 genes); Vibrio splendidus LGP32 (9 genes); Vibrio harveyi ATCC BAA-1116 (10 genes)
Most common sites: ATACCTGACTATTTTAGTCAAATAA, ATACTTGAACGAGTTTGTCAGGTAT, ATACTTGAATGAAACAGTCAGGTAT, ATAACCTACAAATTTACTCGGGTAT, ATACTTGACCATTTTGGTCAGGTAT, ATACTTGAACGTATTGGTCAGGTAT

Regulated gene orthologs, most conserved first:
- iscR (Iron-sulfur cluster regulator IscR): 10 of 10 genomes (VV1_0439, VP0595, VC0747, PBPRA0749, VF_0616, VAS14_06718, VSAL_I0716, VSAK1_12120, VS_0606, VIBHAR_01054)
- iscS (Cysteine desulfurase (EC 2.8.1.7), IscS subfamily): 10 of 10 genomes (VV1_0438, VP0596, VC0748, PBPRA0750, VF_0617, VAS14_06713, VSAL_I0717, VSAK1_12115, VS_0607, VIBHAR_01055)
- iscU (Iron-sulfur cluster assembly scaffold protein IscU): 10 of 10 genomes (VV1_0437, VP0597, VC0749, PBPRA0751, VF_0618, VAS14_06708, VSAL_I0718, VSAK1_12110, VS_0608, VIBHAR_01056)
- iscA (Iron binding protein IscA for iron-sulfur cluster assembly): 10 of 10 genomes (VV1_0436, VP0598, VC0750, PBPRA0752, VF_0619, VAS14_06703, VSAL_I0719, VSAK1_12105, VS_0609, VIBHAR_01057)
- hscB (Chaperone protein HscB): 10 of 10 genomes (VV1_0435, VP0599, VC0751, PBPRA0753, VF_0620, VAS14_06698, VSAL_I0720, VSAK1_12100, VS_0610, VIBHAR_01058)
- hscA (Chaperone protein HscA): 10 of 10 genomes (VV1_0434, VP0600, VC0752, PBPRA0754, VF_0621, VAS14_06693, VSAL_I0721, VSAK1_12095, VS_0611, VIBHAR_01059)
- fdx (ferredoxin, 2Fe-2S type, ISC system): 10 of 10 genomes (VV1_0433, VP0601, VC0753, PBPRA0755, VF_0622, VAS14_06688, VSAL_I0722, VSAK1_12090, VS_0612, VIBHAR_01060)
- yfhJ (putative Fe-S cluster assembly protein): 10 of 10 genomes (VV1_0432, VP0602, VC0754, PBPRA0756, VF_0623, VAS14_06683, VSAL_I0723, VSAK1_12085, VS_0613, VIBHAR_01061)
- erpA (ErpA, essential respiratory protein A / probable iron binding protein from the HesB_IscA_SufA family): 10 of 10 genomes (VV1_1679, VP2474, VC0627, PBPRA0531, VF_2134, VAS14_07789, VSAL_I2571, VSAK1_05110, VS_2501, VIBHAR_03416)
- nfuA (NfuA Fe-S protein maturation): 9 of 10 genomes (VV1_0864, VP0146, VC2720, PBPRA0177, VF_2461, VAS14_21772, VSAL_I2911, VSAK1_13428, VIBHAR_00614)
